Pathway: L-methionine biosynthesis via de novo pathway
Organism: Yersinia pseudotuberculosis serotype I (strain IP32953)

Class: Amino-acid biosynthesis

Sub-pathway: L-methionine from L-homocysteine (MetE route)
Step 1 of 1: 5-methyltetrahydropteroyltriglutamate--homocysteine methyltransferase, gene metE (YPTB0248), UniProt Q66FT7, EC 2.1.1.14
  5-methyltetrahydropteroyltri-L-glutamate + L-homocysteine = tetrahydropteroyltri-L-glutamate + L-methionine [RHEA:21196]
  Cofactors: Zn(2+)
  Evidence for the pathway: by sequence model

Sub-pathway: O-succinyl-L-homoserine from L-homoserine
Step 1 of 1: Homoserine O-succinyltransferase, gene metAS (YPTB3658), UniProt Q664W1, EC 2.3.1.46
  L-homoserine + succinyl-CoA = O-succinyl-L-homoserine + CoA [RHEA:22008]
  Location: Cytoplasm
  Evidence for the pathway: by sequence model
